Nox1: innate immunity interactions
Curated in InnateDB. Organism: Mus musculus.

CYBA physically associates with Nox1 (physical association). fluorescent resonance energy transfer, aortic smooth muscle cell, PMID 15322091
CYBA physically associates with Nox1 (physical association). fluorescent resonance energy transfer, epithelial cell, embryonic kidney cell line, PMID 15322091